MNXR167180: reaction in the MetaNetX namespace

Reaction: eicosanoyl-CoA (MNXM1103962) + sphinganine (MNXM733692) = H(+) (MNXM1) + N-eicosanoylsphinganine (MNXM46087) + CoA (MNXM727276)
Mass and charge balanced.
EC numbers: 2.3.1.M71

The same reaction in each source database:
- MetaCyc RXN-20370: arachidoyl-CoA + sphinganine => N-(arachidoyl)-sphinganine + coenzyme A + H+
- Rhea 36555: eicosanoyl-CoA + sphinganine = N-eicosanoylsphinganine + CoA + H(+)
